Regulated entity: PCNA
Type: protein
Organism: Homo sapiens
Identifier: P12004
Protein name: DNA sliding clamp PCNA

Curated causal relations that act on it:
1. RF-C complex (complex: RFC4, RFC2, RFC1, RFC5, RFC3) up-regulates the activity of PCNA by binding.
  Evidence (PMID 12930972; Chlorocebus aethiops, COS cell): Replication factor C (RF-C) complex binds to DNA primers and loads PCNA onto DNA, thereby increasing the processivity of DNA polymerases.
2. ABL1 (Tyrosine-protein kinase ABL1) up-regulates the activity of PCNA by phosphorylation at Tyr211 (QLTFALRyLNFFTKA).
  Evidence (PMID 23542172; Homo sapiens): In the current study, we are able to establish a new pathway in which the Ron receptor tyrosine kinase activates c-Abl which in turn catalyzes Y211 phosphorylation of PCNA. We previously showed that Y211 phosphorylation stabilized chromatin bound PCNA, which in turn promoted cell proliferation, and that c-Abl functioned to enhance chromatin association of PCNA in cancer cells.
3. EGFR (Epidermal growth factor receptor) up-regulates PCNA by phosphorylation at Tyr211 (QLTFALRyLNFFTKA).
  Evidence (PMID 17115032; Homo sapiens, breast cancer cell): Here, we show that the chromatin-bound pcna protein is phosphorylated on tyr 211, which is required for maintaining its function on chromatin and is dependent on the tyrosine kinase activity of egf receptor (egfr) in the nucleus. Phosphorylation on tyr 211 by egfr stabilizes chromatin-bound pcna protein and associated functions.
4. IGF1R (Insulin-like growth factor 1 receptor) up-regulates the activity of PCNA by phosphorylation at Tyr250 (DMGHLKYyLAPKIED), Tyr60 (RSEGFDTyRCDRNLA), Tyr133 (LGIPEQEySCVVKMP).
  Evidence (PMID 28924044; in vitro): In vitro MS analysis of PCNA co-incubated with the IGF-1R kinase indicated tyrosine residues 60, 133, and 250 in PCNA as IGF-1R targets, and PCNA phosphorylation was followed by mono- and polyubiquitination.
5. E2F1 (Transcription factor E2F1) increases the expression of PCNA by transcriptional regulation (indirect).
  Evidence (PMID 14618416; Homo sapiens, HEP-3B cell): To assess transactivating activity of E2F1/DP-1, we also analyzed expression of ten putative transcriptional targets of this complex in HCCs. Expression levels of TFDP1 and E2F1 correlated with those of seven transcriptional targets ( TYMS, DHFR, PCNA, RRM1, CCNE1, CDC2, and MYBL2) that play important roles in the G1/S transition, and down-regulation of TFDP1 inhibited growth of Hep3B cells.
6. TFDP1 (Transcription factor Dp-1) increases the expression of PCNA by transcriptional regulation (indirect).
  Evidence (PMID 14618416; Homo sapiens, HEP-3B cell): To assess transactivating activity of E2F1/DP-1, we also analyzed expression of ten putative transcriptional targets of this complex in HCCs. Expression levels of TFDP1 and E2F1 correlated with those of seven transcriptional targets ( TYMS, DHFR, PCNA, RRM1, CCNE1, CDC2, and MYBL2) that play important roles in the G1/S transition, and down-regulation of TFDP1 inhibited growth of Hep3B cells.
7. HLTF (DNA-dependent ATPase/E3 ubiquitin-protein ligase HLTF) up-regulates the activity of PCNA by ubiquitination.
  Evidence (PMID 21845734; Homo sapiens): HLTF promotes the Lys-63-linked polyubiquitination of proliferating cell nuclear antigen (PCNA) that is required for maintaining genomic stability.
8. RAD18 (E3 ubiquitin-protein ligase RAD18) up-regulates PCNA by ubiquitination.
  Evidence (PMID 19706603; Homo sapiens): Rad5 interacts with the e3 ligase rad18, which is initially required to monoubiquitinate pcna
9. RAD18 (E3 ubiquitin-protein ligase RAD18) up-regulates the activity of PCNA by ubiquitination at Lys164 (AVVISCAkDGVKFSA).
  Evidence (PMID 20937699; Homo sapiens): Second, these findings suggest the following model (XREF_FIG) : upon replication fork stalling at cisplatin induced DNA lesions, the RAD18 and RAD6 complex ubiquitylates PCNA on Lys164. The DNA damage-activated E3 ubiquitin ligase RAD18 promotes repair of interstrand DNA cross-links by ubiquitylating PCNA and recruiting FANCL to chromatin.
10. SHPRH (E3 ubiquitin-protein ligase SHPRH) up-regulates PCNA by ubiquitination.
  Evidence (PMID 19706603; Homo sapiens): We provide evidence that similar to rad5, shprh physically interacts with the human rad6rad18 and mms2ubc13 protein complexes, and importantly, we show that it exhibits an ubiquitin ligase activity and mediates mms2ubc13-dependent polyubiquitylation of pcna. Thus, shprh is a functional homolog of rad5.
11. UBE2A (Ubiquitin-conjugating enzyme E2 A) up-regulates PCNA by ubiquitination at Lys164 (AVVISCAkDGVKFSA).
  Evidence (PMID 12226657; Homo sapiens): Pcna is mono-ubiquitinated through rad6 and rad18, modified by lysine-63-linked multi-ubiquitination--which additionally requires mms2, ubc13 and rad5--and is conjugated to sumo by ubc9. The first of these is monoubiquitination of lysine 164 on one or more of the pcna subunits by the e2-e3 complex of rad6-rad18.
  Evidence (PMID 19706603; Homo sapiens): Pcna is mono-ubiquitinated through rad6 and rad18, modified by lysine-63-linked multi-ubiquitination--which additionally requires mms2, ubc13 and rad5--and is conjugated to sumo by ubc9. The first of these is monoubiquitination of lysine 164 on one or more of the pcna subunits by the e2-e3 complex of rad6-rad18.
12. CDKN1A (Cyclin-dependent kinase inhibitor 1) down-regulates PCNA by binding.
  Evidence (PMID 22911014; Homo sapiens): P21 exerts its effect on the cell cycle not only by inhibiting cyclin/cdk complexes, but also by inhibiting proliferating cell nuclear antigen (pcna)